GMCL1P1: innate immunity interactions
Curated in InnateDB. Organism: Homo sapiens.

- TRIM23 interacts with GMCL1P1 (physical association). two hybrid, PMID 25416956